hip1 (ZFIN:ZDB-GENE-010328-15)
GO-CAM causal activity model. Organism: Danio rerio.

Annotated activities:
- hip1 acts causally upstream of or within response to yeast [direct assay: PMID 23947337]
- hip1 acts causally upstream of or within chordate embryonic development [mutant phenotype: PMID 20146355]